One subsystem of Taffi2014 - Extension of metabolic reconstruction of Pseudomonas putida KT2440 with aerobic pathway of PCBs degradation (BioModels MODEL1407250000), a genome-scale metabolic model of Pseudomonas putida: 2 reactions and 8 genes.

- 2 Formaldehyde + 2 Ferrocytochrome c + O2 → 2 Cytochrome c + 2 Formate + 4 H+ in the cytoplasm. quinohemoprotein alcohol dehydrogenase (EC 1.1.99.8), encoded by PP_2674. PMID 12534463.
- Formate + Nicotinamide adenine dinucleotide → CO2 + Nicotinamide adenine dinucleotide - reduced in the cytoplasm. formate dehydrogenase (EC 1.2.1.2), encoded by (PP_0490 and PP_0492 and PP_0491) or (PP_2186 and PP_2185 and PP_2183 and PP_2184). PMID 12534463.

Genes: PP_2674, PP_0490, PP_0492, PP_0491, PP_2186, PP_2185, PP_2183, PP_2184

Subsystem: Methane Metabolism